A biochemical reaction

Equation:
Pentahydroxyflavanone + 2-Oxoglutarate + Oxygen <=> Dihydromyricetin + Succinate + CO2

Compounds:
Oxygen (C00007, O2)
CO2 (C00011, CO2)
2-Oxoglutarate (C00026, C5H6O5)
Succinate (C00042, C4H6O4)
Dihydromyricetin (C02906, C15H12O8)
Pentahydroxyflavanone (C05911, C15H12O7)

Substrate-product pairs:
Dihydromyricetin / Pentahydroxyflavanone (RC00230)

Pathways:
Flavonoid biosynthesis (map00941)
Biosynthesis of secondary metabolites (map01110)

The reaction described above: flavanone,2-oxoglutarate:oxygen oxidoreductase (3-hydroxylating)
KEGG reaction R05039

Enzymes:
flavanone 3-dioxygenase (EC 1.14.11.9)

Orthologs:
naringenin 3-dioxygenase (F3H, K00475): Arabidopsis F3H

Comment:
flavanone 3beta-hydroxylase
